Ligand: VU-29
Type: synthetic organic

Targets:
mGlu5 receptor [Grm5] (allosteric modulator, positive; pEC50 8.1; rat; PMID 17303702)
mGlu5 receptor [Grm5] (allosteric modulator, positive; pKi 6.6; rat; PMID 17303702)